Selenocysteinyl-tRNA(Sec) biosynthesis in Nitratidesulfovibrio vulgaris (strain ATCC 29579 / DSM 644 / CCUG 34227 / NCIMB 8303 / VKM B-1760 / Hildenborough) (Desulfovibrio vulgaris)

Class: Aminoacyl-tRNA biosynthesis

Sub-pathway: L-seryl-tRNA(Sec) from L-serine and tRNA(Sec)
Step 1 of 1: Serine--tRNA ligase, gene serS (DVU_0237), UniProt Q72FH6, EC 6.1.1.11
  tRNA(Ser) + L-serine + ATP = L-seryl-tRNA(Ser) + AMP + diphosphate + H(+) [RHEA:12292]
  tRNA(Sec) + L-serine + ATP = L-seryl-tRNA(Sec) + AMP + diphosphate + H(+) [RHEA:42580]
  Location: Cytoplasm
  Function: Catalyzes the attachment of serine to tRNA(Ser). Is also able to aminoacylate tRNA(Sec) with serine, to form the misacylated tRNA L-seryl-tRNA(Sec), which will be further converted into selenocysteinyl-tRNA(Sec).
  Evidence for the pathway: by sequence model

Sub-pathway: selenocysteinyl-tRNA(Sec) from L-seryl-tRNA(Sec) (bacterial route)
Step 1 of 1: L-seryl-tRNA(Sec) selenium transferase, gene selA (DVU_2883), UniProt P61735, EC 2.9.1.1
  L-seryl-tRNA(Sec) + selenophosphate + H(+) = L-selenocysteinyl-tRNA(Sec) + phosphate [RHEA:22728]
  Cofactors: pyridoxal 5'-phosphate
  Location: Cytoplasm
  Evidence for the pathway: by sequence model
